A biosynthetic gene cluster
Organism: Jahnella sp. MSr9139 (NCBI taxon 1434086)
Biosynthetic class: NRPS, Type I; PKS
Locus: MK551162.1
Annotation: completeness unknown, quality questionable.

Genes, in cluster order
QDA77054.1 (456 aa, + strand): PAS/PAC sensor protein
QDA77055.1 (285 aa, + strand): signal peptide protein
QDA77056.1 (219 aa, - strand): imidazole glycerol phosphate synthase subunit
QDA77057.1 (195 aa, - strand): HisB protein
thxA1 (QDA77058.1; 2882 aa, + strand): polyketide synthase. predicted role: biosynthetic; domain order CAL_domain - ACP - PKS_KS(Hybrid-KS) - PKS_AT - PKS_DH - PKS_ER - PKS_KR - ACP
thxA2 (QDA77059.1; 9619 aa, + strand): polyketide synthase/nonribosomal peptide synthetase. predicted role: biosynthetic; domain order PKS_KS(Hybrid-KS) - PKS_AT - PKS_PP - Aminotran_3 - Condensation_LCL - AMP-binding - PCP - Condensation_LCL - AMP-binding - PCP - Condensation_LCL - AMP-binding - PCP - Epimerization - TIGR01720 - Condensation_DCL - AMP-binding - PCP - Condensation_LCL - AMP-binding - PCP - Condensation_LCL - AMP-binding - PCP - Epimerization - TIGR01720 - Condensation_DCL
QDA77060.1 (292 aa, + strand): secreted protein
QDA77061.1 (806 aa, + strand): Lon protease 2
QDA77062.1 (778 aa, + strand): hypothetical protein
QDA77063.1 (849 aa, + strand): two-component hybrid sensor and regulator. predicted role: regulatory
QDA77064.1 (585 aa, - strand): multi-sensor hybrid histidine kinase. predicted role: regulatory
QDA77065.1 (261 aa, - strand): exodeoxyribonuclease III
QDA77066.1 (567 aa, - strand): hypothetical protein
QDA77067.1 (430 aa, - strand): histidyl-tRNA synthetase
QDA77068.1 (144 aa, + strand): Holliday junction resolvase

Assembly line
Modules named Unk have no recorded position, so they may be out of order or listed twice.
Module Unk01 on thxA2 (NRPS type1): adenylation selecting serine [Structure-based inference; Sequence-based prediction]
Module Unk02 on thxA2 (NRPS type1): adenylation selecting threonine [Structure-based inference; Sequence-based prediction]
Module Unk03 on thxA2 (NRPS type1): adenylation selecting tyrosine [Structure-based inference; Sequence-based prediction]
Module Unk04 on thxA2 (NRPS type1): adenylation selecting glycine [Structure-based inference; Sequence-based prediction]
Module Unk05 on thxA2 (NRPS type1): adenylation selecting beta-alanine, 3R-methylbeta-alanine [Structure-based inference [PMID 31184172]]
Module Unk06 on thxA2 (NRPS type1): adenylation selecting tyrosine [Structure-based inference; Sequence-based prediction]

References: PMID 31184172

This cluster makes thaxteramide A1, thaxteramide A2, thaxteramide B1, thaxteramide B2 (MIBiG BGC0002026).

Compounds
thaxteramide A1
thaxteramide A2
thaxteramide B1
thaxteramide B2